4-methylcyclohexanol
Pediculus humanus corporis, Comparative Toxicogenomics Database, MeSH C035973

4-methylcyclohexanol results in increased activity of protein:
- PHUM_PHUM225140 (PMID 26494014)

Interactions in context:
- PHUM_PHUM213810 protein promotes the reaction [4-methylcyclohexanol results in increased activity of PHUM_PHUM225140 protein] (PMID 26494014)

Effects on cell and tissue processes:
- 4-methylcyclohexanol results in increased positive regulation of chemorepellent activity (PMID 26494014)
